Regulon: AseR regulon
Species: Bacillus amyloliquefaciens FZB42
Database: RegPrecise 3
Biological process: Arsenic resistance
Effector: Arsenite
Regulator family: ArsR
Regulator locus tag: RBAM_035850
Regulog: AseR - Bacillales
Regulator type: Transcription factor
Regulation mode: repressor
Size: 2 genes in 1 operons
Method: comparative genomics reconstruction; positions are relative to the first gene's start codon

Regulated operons:
Operon aseR-aseA
  Site: TATATAAACATCTGCTTATATA at -46 (score 6.9)
  aseR (RBAM_035850): Transcriptional regulator of arsenic resistance, ArsR family
  aseA (RBAM_035860): Arsenic efflux pump protein
